# AOAH, acyloxyacyl hydrolase (neutrophil) (Homo sapiens)

Lipid-related gene in the LIPID MAPS Proteome Database (LMP000693). Gene ID 313. UniProt P28039.

Synonyms: -
Alternate names: acyloxyacyl hydrolase
Map Location: 7p14-p12
EC Number: 3.1.1.77
Summary: This locus encodes both the light and heavy subunits of acyloxyacyl hydrolase. The encoded enzyme catalyzes the hydrolysis of acyloxylacyl-linked fatty acyl chains from bacterial lipopolysaccharides, effectively detoxifying these molecules. The encoded protein may play a role in modulating host inflammatory response to gram-negative bacteria. Alternatively spliced transcript variants have been described.[provided by RefSeq, Apr 2010]
Catalytic Activity: 3-(acyloxy)acyl group of bacterial toxin = 3- hydroxyacyl group of bacterial toxin + a fatty acid.
Function: Removes the secondary (acyloxyacyl-linked) fatty acyl chains from the lipid A region of bacterial lipopolysaccharides.
Ptm: Both subunits contain a number of cysteine residues that may form disulfide bridges.
Similarity: Contains 1 saposin B-type domain.
Subcellular Location: Secreted.
Subunit: Heterodimer.
GO function: acyloxyacyl hydrolase activity (IEA); catalytic activity (TAS); lipoprotein lipase activity (TAS)
GO process: inflammatory response (TAS); lipid metabolic process (TAS); lipopolysaccharide metabolic process (IEA); negative regulation of inflammatory response (IEA)
GO component: extracellular region (IEA)
Domains: Lipase, GDSL; Saposin B; Saposin-like; Saposin-like type B, 2